Akr1b8, aldo-keto reductase family 1, member B8 (Mus musculus)
============================================================

Lipid-related gene in the LIPID MAPS Proteome Database (LMP002360). Gene ID 14187. UniProt P45377.

Synonyms: FR-1; Fgfrp; Fgrp
Alternate names: aldose reductase-related protein 2; AR; protein FR-1; aldehyde reductase; fibroblast growth factor regulated protein; fibroblast growth factor-regulated protein
Map Location: 6 B1 6 14.91 cM
EC Number: 1.1.1.21
Catalytic Activity: Alditol + NAD(P)(+) = aldose + NAD(P)H.
Induction: By FGF-1.
Similarity: Belongs to the aldo/keto reductase family. {ECO:0000305}.
Subcellular Location: Cytoplasm {ECO:0000250}.
Subunit: Monomer. {ECO:0000250}.
KEGG pathways: Glycerolipid metabolism; Metabolic pathways; Pentose and glucuronate interconversions
Reactome pathways: Retinoid metabolism and transport
GO function: alditol:NADP+ 1-oxidoreductase activity (IEA)
GO component: cytoplasm (IEA)
Domains: Aldo/keto reductase; Aldo/keto reductase, conserved site; Aldo/keto reductase subgroup; NADP-dependent oxidoreductase domain